Organism: Sulfolobus acidocaldarius (strain ATCC 33909 / DSM 639 / JCM 8929 / NBRC 15157 / NCIMB 11770)

Sub-pathway: S-adenosyl-L-methionine from L-methionine
Step 1 of 1: S-adenosylmethionine synthase, gene mat (Saci_0798), UniProt Q4JAL1, EC 2.5.1.6
  L-methionine + ATP + H2O = S-adenosyl-L-methionine + phosphate + diphosphate [RHEA:21080]
  Cofactors: Mg(2+)
  Evidence for the pathway: by sequence model

Pathway: S-adenosyl-L-methionine biosynthesis (amino-acid biosynthesis) in Sulfolobus acidocaldarius (strain ATCC 33909 / DSM 639 / JCM 8929 / NBRC 15157 / NCIMB 11770).
